Automatic matches of the figure's words to Homo sapiens gene names (unchecked): PTS, PNP, PPY, EREG, ABCB1, CD44, IK, DYRK3, MMP1, MMP2, MMP3, MMP7, MMP8, MMP9, MMP10, MMP11, MMP12, MMP13, MMP14, MMP15, MMP16, MMP17, MMP19, MMP20, MMP21, MMP23B, MMP24, MMP25, MMP26, MMP27, MMP28

Caption: Schematic diagram of self-assembled PTX/PTS/HQ PNPs to conquer MDR tumors. (A) The formation process of PTX/PTS/HQ PNPs. (B) The in vivo transport pathway and anticancer mechanism of PTX/PTS/HQ PNPs in an MDR tumor-bearing mouse model.
Paper: A Nanosized Codelivery System Based on Intracellular Stimuli-Triggered Dual-Drug Release for Multilevel Chemotherapy Amplification in Drug-Resistant Breast Cancer. Yufan Guo, et al. Pharmaceutics. 2022 Feb;14(2):422. PMC8878749, S2
Pathway figure: Nanosized Codelivery System Based on Intracellular Stimuli-Triggered Dual-Drug Release for Multilevel Chemotherapy Amplification in Drug-Resistant Breast Cancer
